Organism: Homo sapiens
Source: CollecTRI2
Regulator class: transcription cofactor
Content: signed links from curated resources and from text mining of abstracts (ExTRI2); counts in brackets are statements of an increase or a decrease

Activated targets (33):
- FREM1 (FRAS1 related extracellular matrix 1): ExTRI2; PMID 21057528
- EPOR (erythropoietin receptor): ExTRI2; PMID 22982397
- HHEX (hematopoietically expressed homeobox): ExTRI2 (5 up, 1 down); PMID 31366618, 24465765, 20676125, 27869129, 32181817, 29278703, 25283843
- VEGFA (vascular endothelial growth factor A): ExTRI2; PMID 29507663
- CCND1 (cyclin D1): ExTRI2; PMID 26792688, 27792641
- TGFB1 (transforming growth factor beta 1): ExTRI2, CytReg (3 up, 0 down); PMID 27792641
- CD4 (CD4 molecule): ExTRI2, NTNU Curated (2 up, 0 down); PMID 24792354
- STAT3 (signal transducer and activator of transcription 3): ExTRI2; PMID 36351009
- ANGPT2 (angiopoietin 2): ExTRI2, TRRUST, SIGNOR (3 up, 0 down); PMID 22792348, 35508511
- SPHK1 (sphingosine kinase 1): ExTRI2 (2 up, 0 down); PMID 28775072
- TCF7 (transcription factor 7): ExTRI2; PMID 34382935, 36126774
- NFE2 (nuclear factor, erythroid 2): ExTRI2, NTNU Curated; PMID 16763211, 32181817
- NFATC1 (nuclear factor of activated T cells 1): ExTRI2, TRRUST (2 up, 0 down); PMID 22517897
- STMN1 (stathmin 1): ExTRI2; PMID 23000483
- LYL1 (LYL1 basic helix-loop-helix family member): ExTRI2, TRRUST (4 up, 0 down); PMID 19608273, 32181817, 30700838, 19671288, 23000483
- ALAS2 (5'-aminolevulinate synthase 2): ExTRI2; PMID 28123038
- HBB (hemoglobin subunit beta): ExTRI2 (2 up, 0 down); PMID 24041784, 18082606, 24874989, 22010104, 20570862
- ID1 (inhibitor of DNA binding 1): ExTRI2; PMID 35805116
- SPP1 (secreted phosphoprotein 1): ExTRI2; PMID 21710445
- CDH5 (cadherin 5): ExTRI2 (4 up, 0 down); PMID 17242194, 25721045
- GFI1 (growth factor independent 1 transcriptional repressor): ExTRI2; PMID 27869129
- DCTN6 (dynactin subunit 6): ExTRI2 (2 up, 0 down); PMID 26383528
- FGF9 (fibroblast growth factor 9): ExTRI2; PMID 26792688
- RUNX1 (RUNX family transcription factor 1): ExTRI2; PMID 18184866
- NRP2 (neuropilin 2): ExTRI2, NTNU Curated; PMID 23892628
- BCL11A (BCL11 transcription factor A): ExTRI2; PMID 34382935
- EPB42 (erythrocyte membrane protein band 4.2): ExTRI2 (3 up, 0 down); PMID 16800816, 14560005, 17437998
- FGF2 (fibroblast growth factor 2): ExTRI2, TRRUST (4 up, 0 down); PMID 20955387
- CA1 (carbonic anhydrase 1): ExTRI2; PMID 22609543
- ERG (ETS transcription factor ERG): ExTRI2, TRRUST, SIGNOR, NTNU Curated (5 up, 0 down); PMID 21536859, 20676125
- TAL1 (TAL bHLH transcription factor 1, erythroid differentiation factor): ExTRI2 (2 up, 1 down); PMID 26686090, 27574108, 23643007, 24041784, 23922318, 23000483
- GATA1 (GATA binding protein 1): ExTRI2; PMID 23643007, 24041784
- CDKN1B (cyclin dependent kinase inhibitor 1B): ExTRI2 (2 up, 0 down); PMID 26383528

Repressed targets (13):
- CDH1 (cadherin 1): ExTRI2, TRRUST (0 up, 5 down); PMID 17167821, 24386807
- CTNNB1 (catenin beta 1): ExTRI2; PMID 27779255
- GATA3 (GATA binding protein 3): ExTRI2; PMID 23922318
- GYPA (glycophorin A (MNS blood group)): ExTRI2, TRRUST (1 up, 1 down); PMID 18844071, 14749362
- HBG1 (hemoglobin subunit gamma 1): ExTRI2 (1 up, 1 down); PMID 28303002, 24470145, 26946532
- IL11 (interleukin 11): ExTRI2 (1 up, 1 down); PMID 27028859, 26792688
- IL7R (interleukin 7 receptor): ExTRI2; PMID 31760808
- KIT (KIT proto-oncogene, receptor tyrosine kinase): ExTRI2; PMID 25283843, 31760808
- LEF1 (lymphoid enhancer binding factor 1): ExTRI2, TRRUST (0 up, 2 down); PMID 22517897
- MIR142 (microRNA 142): ExTRI2; PMID 17972953, 20856265
- NKX3-1 (NK3 homeobox 1): ExTRI2; PMID 31366618
- TCF3 (transcription factor 3): ExTRI2 (1 up, 1 down); PMID 21057528, 12096041
- ZEB1 (zinc finger E-box binding homeobox 1): ExTRI2, TRRUST, NTNU Curated (0 up, 6 down); PMID 20731704, 29778661

Targets with no sign in the literature, given a positive sign by the database's default rules (14):
- CCNA1 (cyclin A1): ExTRI2; PMID 27792641
- FLI1 (Fli-1 proto-oncogene, ETS transcription factor): ExTRI2, NTNU Curated; PMID 20676125
- LDB1 (LIM domain binding 1): ExTRI2; PMID 16616188
- PTTG1 (PTTG1 regulator of sister chromatid separation, securin): ExTRI2; PMID 26739332
- DLL4 (delta like canonical Notch ligand 4): ExTRI2; PMID 35508511
- JAG1 (jagged canonical Notch ligand 1): ExTRI2; PMID 25721045
- ELK1 (ETS transcription factor ELK1): TRRUST; PMID 22517897
- NUP62 (nucleoporin 62): ExTRI2; PMID 27569286
- KRT90P (keratin 90, pseudogene): ExTRI2; PMID 24041784
- SLC4A1 (solute carrier family 4 member 1 (Diego blood group)): ExTRI2; PMID 24041784
- RNF41 (ring finger protein 41): ExTRI2; PMID 11358394
- PDGFRA (platelet derived growth factor receptor alpha): ExTRI2; PMID 30654933
- MMP9 (matrix metallopeptidase 9): ExTRI2; PMID 26739332
- KDR (kinase insert domain receptor): ExTRI2; PMID 35508511

Regulator: LMO2 (LIM domain only 2)
